SDS3 (SGD:S000001346)
Organism: Saccharomyces cerevisiae S288C
Type: Gene Ontology causal activity model

Annotated activities:
- SDS3 acts in positive regulation of transcription by RNA polymerase II (part of cellular response to heat) [PMID 20398213]
- SDS3 acts in cell adhesion involved in single-species biofilm formation [PMID 18202364]
- SDS3 acts in negative regulation of silent mating-type cassette heterochromatin formation [PMID 16286008]
- SDS3 acts in negative regulation of transcription by RNA polymerase II (input acetate; input IME1) [PMID 24358376]
- SDS3 acts in negative regulation of transcription by RNA polymerase II (input acetate; input NDT80) [PMID 24358376]
- SDS3 acts in negative regulation of rDNA heterochromatin formation [PMID 16286008]
- SDS3 acts in regulation of invasive growth in response to glucose limitation [PMID 18202364]
- SDS3 acts in positive regulation of transcription by RNA polymerase II [PMID 17210643]
- SDS3 acts in positive regulation of transcription by RNA polymerase II (part of cellular response to heat; input CTT1) [PMID 20398213]
- SDS3 acts in heterochromatin formation [PMID 11024051]
- SDS3 acts in negative regulation of transcription by RNA polymerase II (input IME2; input acetate) [PMID 24358376]
- SDS3 acts in positive regulation of transcription by RNA polymerase II (part of cellular response to heat; input ALD3) [PMID 20398213]
Other statements:
- SDS3 (contributes to histone deacetylase activity) [PMID 11024051]
- SDS3 (located in cytosol) [PMID 22932476]
- SDS3 (located in nucleus) [PMID 22932476]
- SDS3 (part of Rpd3L complex) [PMID 19040720]
- SDS3 (part of Rpd3L-Expanded complex) [PMID 19040720]